A KEGG ortholog group

[Reactions catalysed]
  D-Arabinono-1,4-lactone + Oxygen <=> Dehydro-D-arabinono-1,4-lactone + Hydrogen peroxide (R02715)

[Pathways]
  Ascorbate and aldarate metabolism (map00053)
  Metabolic pathways (map01100)

[Functional classification]
  Enzymes > 1. Oxidoreductases > 1.1  Acting on the CH-OH group of donors > 1.1.3  With oxygen as acceptor > 1.1.3.37  this ortholog

Name of this ortholog: D-arabinono-1,4-lactone oxidase
KEGG ortholog K00107
Symbol: ALO
EC: 1.1.3.37

[Genes in model organisms]
  Saccharomyces cerevisiae (budding yeast): ALO1
  Schizosaccharomyces pombe (fission yeast): alo1

[Cross-references]
  COG: COG0277
  GO: 0003885

[References]
  Huh WK et al. D-Erythroascorbic acid is an important antioxidant molecule in Saccharomyces cerevisiae. Mol Microbiol 30:895-903 (1998) doi:10.1046/j.1365-2958.1998.01133.x
